PHF21A (Homo sapiens): relations recorded in Comparative Toxicogenomics Database

PHF21A is affected by 17beta-estradiol [PMID 31614463]; Arsenic Trioxide [PMID 20458559, 22521957]; Delta(9)-tetrahydrocannabinol [PMID 29691375]; N(alpha)-methyl-L-tryptophan [PMID 31054353]; Nicotine [PMID 16949557]; all-trans-retinoic acid [PMID 23724009, 33167477]; benzo[a]pyrene [PMID 27901495]; bisphenol A [PMID 31601247]; butanal [PMID 26079696]; cadmium atom [PMID 35301059]; cobalt dichloride [PMID 17553155]; copper(II) sulfate [PMID 19549813]; doxorubicin [PMID 29803840]; endosulfan [PMID 26615145]; ethyl methanesulfonate [PMID 23649840]; fulvestrant [PMID 31601247]; geraniol [PMID 27683099]; melphalan [PMID 22363485]; methyl methanesulfonate [PMID 23649840]; sodium arsenite [PMID 28595984, 34032870]; thimerosal [PMID 27188386]; urethane [PMID 28818685]; valproic acid [PMID 37505509]; vorinostat [PMID 27188386].